# microsomal epoxide hydrolase
KEGG ortholog K01253
Symbol: EPHX1
EC: 3.3.2.9

[Reactions catalysed]
- (1R,2S)-Naphthalene 1,2-oxide + H2O <=> 1,2-Dihydronaphthalene-1,2-diol (R07013)
- (1S,2R)-Naphthalene 1,2-oxide + H2O <=> 1,2-Dihydronaphthalene-1,2-diol (R07014)
- 1-Nitronaphthalene-5,6-oxide + H2O <=> 1-Nitro-5,6-dihydroxy-dihydronaphthalene (R07027)
- Bromobenzene-3,4-oxide + H2O <=> Bromobenzene-3,4-dihydrodiol (R07071)
- Bromobenzene-2,3-oxide + H2O <=> Bromobenzene-2,3-dihydrodiol (R07072)
- Benzo[a]pyrene-7,8-oxide + H2O <=> Benzo[a]pyrene-7,8-dihydrodiol (R07082)
- Aflatoxin B1-exo-8,9-epoxide + H2O <=> Aflatoxin B1 diol (R09410)
- 1a,11b-Dihydro-4,9-dimethylbenz[a]anthra[3,4-b]oxirene + H2O <=> trans-3,4-Dihydro-3,4-dihydroxy-7,12-dimethylbenz[a]anthracene (R09417)
- 7,12-Dimethylbenz[a]anthracene 5,6-oxide + H2O <=> trans-5,6-Dihydro-5,6-dihydroxy-7,12-dimethylbenz[a]anthracene (R09443)

[Pathways]
- Metabolism of xenobiotics by cytochrome P450 (map00980)
- Bile secretion (map04976)
- Chemical carcinogenesis - DNA adducts (map05204)
- Chemical carcinogenesis - receptor activation (map05207)
- Chemical carcinogenesis - reactive oxygen species (map05208)

[Functional classification]
- KEGG Orthology (KO) > Brite Hierarchies > Protein families: metabolism > Peptidases and inhibitors
- Enzymes > 3. Hydrolases > 3.3  Acting on ether bonds > 3.3.2  Ether hydrolases > 3.3.2.9  microsomal epoxide hydrolase
- Peptidases and inhibitors > Serine peptidases > Family S33

[Genes in model organisms]
- Homo sapiens (human): EPHX1
- Mus musculus (house mouse): Ephx1
- Caenorhabditis elegans (nematode): W01A11.1
- Rattus norvegicus (rat): Ephx1
- Danio rerio (zebrafish): ephx5, ephx1

[Cross-references]
- COG: COG0596
- GO: 0004301

[References]
- von Dippe P et al. Cell surface expression and bile acid transport function of one topological form of m-epoxide hydrolase. Biochem Biophys Res Commun 309:804-9 (2003) doi:10.1016/j.bbrc.2003.08.074
- Decker M et al. Mammalian epoxide hydrolases in xenobiotic metabolism and signalling. Arch Toxicol 83:297-318 (2009) doi:10.1007/s00204-009-0416-0
- Skoda RC et al. Human microsomal xenobiotic epoxide hydrolase. Complementary DNA sequence, complementary DNA-directed expression in COS-1 cells, and chromosomal localization. J Biol Chem 263:1549-54 (1988) PMID:2891713
